MNXR161428: Phospholipid: diacylglycerol acyltransferase (16:1(9Z)/14:0/16:1(9Z))

Reaction: 1,2-Diacyl-sn-glycerol(16:1(9Z)/14:0) + Phosphatidylethanolamine(16:0/16:1(9Z)) = Triacylglycerol (16:1(9Z)/14:0/16:1(9Z)) + 1-hexadecanoyl-sn-glycero-3-phosphoethanolamine
Not balanced or not checked.
Compounds:
- 1,2-Diacyl-sn-glycerol(16:1(9Z)/14:0) (MNXM1091519; biggM:12dgr1619Z140)
- Phosphatidylethanolamine(16:0/16:1(9Z)) (MNXM1093846; biggM:pe1601619Z)
- Triacylglycerol (16:1(9Z)/14:0/16:1(9Z)) (MNXM1094187; biggM:tag1619Z1401619Z)
- 1-hexadecanoyl-sn-glycero-3-phosphoethanolamine (MNXM32511; chebi:73004), C21H44NO7P, charge 0, SMILES CCCCCCCCCCCCCCCC(=O)OC[C@@H](O)COP(=O)([O-])OCC[NH3+]

The same reaction in each source database:
- BiGG PLDAGAT_HDE_MYRS_HDE_PE_10_c (Phospholipid: diacylglycerol acyltransferase (16:1(9Z)/14:0/16:1(9Z))): 1-Acyl-sn-glycero-3-phosphoethanolamine (n-C16:0) + Triacylglycerol (16:1(9Z)/14:0/16:1(9Z)) = 1,2-Diacyl-sn-glycerol(16:1(9Z)/14:0) + Phosphatidylethanolamine(16:0/16:1(9Z))
